A glycan

## Properties
* Mass: 1397.3
* Composition: (GlcNAc)2 (Man)6

The glycan described above: (GlcNAc)2 (Man)6
KEGG glycan G05437

## Cross-references
* CCSD
* GlyTouCan: G15638PX
* JCGGDB: JCGG-STR011666
